Fatty acid elongation (SABIO-RK pathway)
Class: Lipid Metabolism

1. NADP+ + (3R)-3-Hydroxyacyl-CoA <-> H+ + NADPH + 3-Oxoacyl-CoA
2. NAD+ + (S)-3-Hydroxytetradecanoyl-CoA <-> NADH + H+ + 3-Oxotetradecanoyl-CoA
   long-chain-3-hydroxyacyl-CoA dehydrogenase (EC 1.1.1.211): Homo sapiens HADHA (P40939)
3. (S)-3-Hydroxytetradecanoyl-CoA <-> H2O + trans-Tetradec-2-enoyl-CoA
   enoyl-CoA hydratase (EC 4.2.1.17): Bos taurus ECHS1 (Q58DM8); Homo sapiens ECHS1 (P30084)
4. NAD+ + (S)-3-Hydroxyoctanoyl-CoA <-> NADH + H+ + 3-Oxooctanoyl-CoA
   3-hydroxyacyl-CoA dehydrogenase (EC 1.1.1.35): Homo sapiens HSD17B10 (Q99714); Rattus norvegicus
   long-chain-3-hydroxyacyl-CoA dehydrogenase (EC 1.1.1.211): Homo sapiens HADHA (P40939)
5. (S)-3-Hydroxyoctanoyl-CoA <-> H2O + trans-Oct-2-enoyl-CoA
   enoyl-CoA hydratase (EC 4.2.1.17): Bos taurus ECHS1 (Q58DM8); Homo sapiens ECHS1 (P30084), HADHA (P40939), EHHADH (Q08426)
   inhibitors (-): Crotonoyl-CoA
6. Acetyl-CoA + Hexanoyl-CoA <-> Coenzyme A + 3-Oxooctanoyl-CoA
   acetyl-CoA C-acyltransferase (EC 2.3.1.16): Rattus norvegicus Acaa1b (P07871), Scp2 (P11915), Acaa1a (P21775)
7. Acetyl-CoA + Acyl-CoA <-> Coenzyme A + 3-Oxoacyl-CoA
8. Acetyl-CoA + Butanoyl-CoA <-> Coenzyme A + 3-Oxohexanoyl-CoA
   acetyl-CoA C-acyltransferase (EC 2.3.1.16): Helianthus annuus
9. Acetyl-CoA + Octanoyl-CoA <-> Coenzyme A + 3-Oxodecanoyl-CoA
   acetyl-CoA C-acyltransferase (EC 2.3.1.16): Helianthus annuus Q6W6X6; Homo sapiens HADHA (P40939)
10. Acetyl-CoA + Lauroyl-CoA <-> Coenzyme A + 3-Oxotetradecanoyl-CoA
11. Acetyl-CoA + Myristoyl-CoA <-> Coenzyme A + 3-Oxopalmitoyl-CoA
   acetyl-CoA C-acyltransferase (EC 2.3.1.16): Helianthus annuus Q6W6X6; Rattus norvegicus Acaa1b (P07871), Scp2 (P11915), Acaa1a (P21775)
12. Acetyl-CoA + Decanoyl-CoA <-> Coenzyme A + 3-Oxododecanoyl-CoA
   acetyl-CoA C-acyltransferase (EC 2.3.1.16): Helianthus annuus Q6W6X6
13. NAD+ + (S)-3-Hydroxyhexanoyl-CoA <-> NADH + H+ + 3-Oxohexanoyl-CoA
   3-hydroxyacyl-CoA dehydrogenase (EC 1.1.1.35): Rattus norvegicus
14. (S)-3-Hydroxyhexanoyl-CoA <-> H2O + trans-Hex-2-enoyl-CoA
   enoyl-CoA hydratase (EC 4.2.1.17): Bos taurus ECHS1 (Q58DM8); Homo sapiens ECHS1 (P30084), HADHA (P40939), EHHADH (Q08426)
   short-chain-enoyl-CoA hydratase (EC 4.2.1.150): Clostridium acetobutylicum crt (P52046)
15. NADP+ + Decanoyl-CoA <-> H+ + NADPH + trans-Dec-2-enoyl-CoA
   trans-2-enoyl-CoA reductase (NADPH) (EC 1.3.1.38): Bos taurus MECR (Q7YS70); Cavia porcellus PECR (Q9JIF5); Homo sapiens; Rattus norvegicus
   enoyl-[acyl-carrier-protein] reductase (NADPH) (EC 1.3.1.104): Homo sapiens MECR (Q9BV79)
   activators (+): Bovine serum albumin
16. NADP+ + Acyl-CoA <-> H+ + NADPH + 2,3-Dehydroacyl-CoA
17. NADP+ + Acyl-CoA <-> H+ + NADPH + trans-2,3-Didehydroacyl-CoA
18. NADP+ + Octanoyl-CoA <-> H+ + NADPH + trans-Oct-2-enoyl-CoA
   trans-2-enoyl-CoA reductase (NADPH) (EC 1.3.1.38): Rattus norvegicus
   enoyl-[acyl-carrier-protein] reductase (NADPH) (EC 1.3.1.104): Homo sapiens MECR (Q9BV79)
   inhibitors (-): trans-Hex-2-enoyl-CoA
19. H2O + Palmitoyl-CoA <-> Coenzyme A + Palmitate
   palmitoyl-CoA hydrolase (EC 3.1.2.2): Cricetulus griseus; Homo sapiens ACOT7 (O00154), ACOT2 (P49753), THEM4 (Q5T1C6), ACOT1 (Q86TX2), THEM5 (Q8N1Q8); Mus musculus Acot1 (O55137), Acot5 (Q6Q2Z6), Acot7 (Q91V12), Acot3 (Q9QYR7); Rattus norvegicus Acot7 (Q64559); Rhodotorula aurantiaca
   Thiolester hydrolases (EC 3.1.2): Escherichia coli entH (P0A8Y8); Homo sapiens ACOT13 (Q9NPJ3); Mus musculus Pctp (P53808), Acot13 (Q9CQR4)
   acyl-CoA hydrolase (EC 3.1.2.20): Homo sapiens ACOT13 (Q9NPJ3)
   palmitoyl[protein] hydrolase (EC 3.1.2.22): Bos taurus PPT1 (P45478)
   Carboxylic ester hydrolases (EC 3.1.1): Penicillium brevicompactum mpaH' (A0A0B5LB55)
20. NADP+ + Palmitoyl-CoA <-> H+ + NADPH + trans-Hexadec-2-enoyl-CoA
   trans-2-enoyl-CoA reductase (NADPH) (EC 1.3.1.38): Rattus norvegicus
   enoyl-[acyl-carrier-protein] reductase (NADPH) (EC 1.3.1.104): Homo sapiens MECR (Q9BV79)
   activators (+): Bovine serum albumin
21. NAD+ + (3S)-3-Hydroxyacyl-CoA <-> NADH + H+ + 3-Oxoacyl-CoA
22. (3S)-3-Hydroxyacyl-CoA <-> H2O + trans-2,3-Didehydroacyl-CoA
23. NADP+ + Lauroyl-CoA <-> H+ + NADPH + 2-trans-Dodecenoyl-CoA
   enoyl-[acyl-carrier-protein] reductase (NADPH) (EC 1.3.1.104): Homo sapiens MECR (Q9BV79)
24. NADP+ + Myristoyl-CoA <-> H+ + NADPH + trans-Tetradec-2-enoyl-CoA
   enoyl-[acyl-carrier-protein] reductase (NADPH) (EC 1.3.1.104): Homo sapiens MECR (Q9BV79)
25. (S)-3-Hydroxydodecanoyl-CoA <-> H2O + 2-trans-Dodecenoyl-CoA
   enoyl-CoA hydratase (EC 4.2.1.17): Bos taurus ECHS1 (Q58DM8); Homo sapiens ECHS1 (P30084)
26. NAD+ + (S)-3-Hydroxydodecanoyl-CoA <-> NADH + H+ + 3-Oxododecanoyl-CoA
27. NAD+ + (S)-3-Hydroxyhexadecanoyl-CoA <-> NADH + H+ + 3-Oxopalmitoyl-CoA
   3-hydroxyacyl-CoA dehydrogenase (EC 1.1.1.35): Homo sapiens HSD17B10 (Q99714)
   long-chain-3-hydroxyacyl-CoA dehydrogenase (EC 1.1.1.211): Homo sapiens HADHA (P40939)
28. (S)-3-Hydroxyhexadecanoyl-CoA <-> H2O + trans-Hexadec-2-enoyl-CoA
   enoyl-CoA hydratase (EC 4.2.1.17): Bos taurus ECHS1 (Q58DM8)
29. NAD+ + (S)-3-Hydroxydecanoyl-CoA <-> NADH + H+ + 3-Oxodecanoyl-CoA
   long-chain-3-hydroxyacyl-CoA dehydrogenase (EC 1.1.1.211): Homo sapiens HADHA (P40939)
   3-hydroxyacyl-CoA dehydrogenase (EC 1.1.1.35): Rattus norvegicus
30. (S)-3-Hydroxydecanoyl-CoA <-> H2O + trans-Dec-2-enoyl-CoA
   enoyl-CoA hydratase (EC 4.2.1.17): Bos taurus ECHS1 (Q58DM8); Homo sapiens ECHS1 (P30084)
31. H+ + NADPH + trans-Hex-2-enoyl-CoA <-> NADP+ + Hexanoyl-CoA
   trans-2-enoyl-CoA reductase (NADPH) (EC 1.3.1.38): Homo sapiens; Rattus norvegicus
   enoyl-[acyl-carrier-protein] reductase (NADPH) (EC 1.3.1.104): Homo sapiens MECR (Q9BV79)